Ticlopidine
Xenopus laevis, Comparative Toxicogenomics Database, MeSH D013988

Ticlopidine affects the expression of:
- APLNR.S, NKX2-5.S, PROX1 (PMID 26327247)

Effects on cell and tissue processes:
- Ticlopidine results in decreased angiogenesis, in Veins (PMID 26327247)
- Ticlopidine results in decreased blood vessel development, in Blood Vessels (PMID 26327247)
- Ticlopidine results in decreased lymph vessel development, in Tail (PMID 26327247)
- Ticlopidine results in decreased vasculogenesis, in Veins (PMID 26327247)
